A mathematical model (Saccharomyces cerevisiae)

- function_119(Keq_r_0467, Vmax_r_0467, intracellular, kmp_s_0470r_0467, kmp_s_0514r_0467, kmp_s_1091r_0467, kmp_s_1334r_0467, kmp_s_1434_br_0467, kms_s_0763_br_0467, kms_s_1005r_0467, kms_s_1096r_0467, kms_s_1187r_0467, s_0470, s_0514, s_0763_b, s_1005, s_1091, s_1096, s_1187, s_1334, s_1434_b) = Vmax_r_0467 * (1 / kms_s_0763_br_0467)^3 * (1 / kms_s_1005r_0467)^1 * (1 / kms_s_1096r_0467)^2 * (1 / kms_s_1187r_0467)^1 * (s_0763_b^3 * s_1005^1 * s_1096^2 * s_1187^1 - s_0470^1 * s_0514^1 * s_1091^2 * s_1334^1 * s_1434_b^1 / Keq_r_0467) / ((1 + s_0763_b / kms_s_0763_br_0467) * (1 + s_1005 / kms_s_1005r_0467) * (1 + s_1096 / kms_s_1096r_0467) * (1 + s_1187 / kms_s_1187r_0467) + (1 + s_0470 / kmp_s_0470r_0467) * (1 + s_0514 / kmp_s_0514r_0467) * (1 + s_1091 / kmp_s_1091r_0467) * (1 + s_1334 / kmp_s_1334r_0467) * (1 + s_1434_b / kmp_s_1434_br_0467) - 1) / intracellular
- function_120(Keq_r_0479, Vmax_r_0479, intracellular, kmp_s_0122r_0479, kmp_s_0400r_0479, kmp_s_1207r_0479, kms_s_0309r_0479, kms_s_0446r_0479, kms_s_0689r_0479, s_0122, s_0309, s_0400, s_0446, s_0689, s_1207) = Vmax_r_0479 * (1 / kms_s_0309r_0479)^1 * (1 / kms_s_0446r_0479)^1 * (1 / kms_s_0689r_0479)^1 * (s_0309^1 * s_0446^1 * s_0689^1 - s_0122^1 * s_0400^1 * s_1207^1 / Keq_r_0479) / ((1 + s_0309 / kms_s_0309r_0479) * (1 + s_0446 / kms_s_0446r_0479) * (1 + s_0689 / kms_s_0689r_0479) + (1 + s_0122 / kmp_s_0122r_0479) * (1 + s_0400 / kmp_s_0400r_0479) * (1 + s_1207 / kmp_s_1207r_0479) - 1) / intracellular
- function_121(Keq_r_0484, Vmax_r_0484, intracellular, kmp_s_0731r_0484, kmp_s_0735r_0484, kms_s_0537r_0484, s_0537, s_0731, s_0735) = Vmax_r_0484 * (1 / kms_s_0537r_0484)^1 * (s_0537^1 - s_0731^1 * s_0735^1 / Keq_r_0484) / (1 + s_0537 / kms_s_0537r_0484 + (1 + s_0731 / kmp_s_0731r_0484) * (1 + s_0735 / kmp_s_0735r_0484) - 1) / intracellular
- function_122(Keq_r_0485, Vmax_r_0485, intracellular, kmp_s_0692r_0485, kmp_s_1434_br_0485, kms_s_0069r_0485, s_0069, s_0692, s_1434_b) = Vmax_r_0485 * (1 / kms_s_0069r_0485)^1 * (s_0069^1 - s_0692^1 * s_1434_b^1 / Keq_r_0485) / (1 + s_0069 / kms_s_0069r_0485 + (1 + s_0692 / kmp_s_0692r_0485) * (1 + s_1434_b / kmp_s_1434_br_0485) - 1) / intracellular
- function_123(Keq_r_0488, Vmax_r_0488, intracellular, kmp_s_0657r_0488, kmp_s_1338r_0488, kms_s_0659r_0488, kms_s_0692r_0488, s_0657, s_0659, s_0692, s_1338) = Vmax_r_0488 * (1 / kms_s_0659r_0488)^1 * (1 / kms_s_0692r_0488)^1 * (s_0659^1 * s_0692^1 - s_0657^1 * s_1338^1 / Keq_r_0488) / ((1 + s_0659 / kms_s_0659r_0488) * (1 + s_0692 / kms_s_0692r_0488) + (1 + s_0657 / kmp_s_0657r_0488) * (1 + s_1338 / kmp_s_1338r_0488) - 1) / intracellular
- function_124(Keq_r_0496, Vmax_r_0496, intracellular, kmp_s_0195r_0496, kmp_s_0605r_0496, kms_s_0712r_0496, kms_s_0850r_0496, s_0195, s_0605, s_0712, s_0850) = Vmax_r_0496 * (1 / kms_s_0712r_0496)^1 * (1 / kms_s_0850r_0496)^1 * (s_0712^1 * s_0850^1 - s_0195^1 * s_0605^1 / Keq_r_0496) / ((1 + s_0712 / kms_s_0712r_0496) * (1 + s_0850 / kms_s_0850r_0496) + (1 + s_0195 / kmp_s_0195r_0496) * (1 + s_0605 / kmp_s_0605r_0496) - 1) / intracellular
- function_125(Keq_r_0499, Vmax_r_0499, intracellular, kmp_s_0400r_0499, kmp_s_0455r_0499, kmp_s_0763_br_0499, kms_s_0446r_0499, kms_s_0545r_0499, s_0400, s_0446, s_0455, s_0545, s_0763_b) = Vmax_r_0499 * (1 / kms_s_0446r_0499)^1 * (1 / kms_s_0545r_0499)^1 * (s_0446^1 * s_0545^1 - s_0400^1 * s_0455^1 * s_0763_b^1 / Keq_r_0499) / ((1 + s_0446 / kms_s_0446r_0499) * (1 + s_0545 / kms_s_0545r_0499) + (1 + s_0400 / kmp_s_0400r_0499) * (1 + s_0455 / kmp_s_0455r_0499) * (1 + s_0763_b / kmp_s_0763_br_0499) - 1) / intracellular
- function_127(Keq_r_0505, Vmax_r_0505, intracellular, kmp_s_0539r_0505, kms_s_0410r_0505, s_0410, s_0539) = Vmax_r_0505 * (1 / kms_s_0410r_0505)^1 * (s_0410^1 - s_0539^1 / Keq_r_0505) / (1 + s_0410 / kms_s_0410r_0505 + 1 + s_0539 / kmp_s_0539r_0505 - 1) / intracellular
- function_128(Keq_r_0506, Vmax_r_0506, intracellular, kmp_s_0400r_0506, kmp_s_0894r_0506, kms_s_0446r_0506, kms_s_0899r_0506, s_0400, s_0446, s_0894, s_0899) = Vmax_r_0506 * (1 / kms_s_0446r_0506)^1 * (1 / kms_s_0899r_0506)^1 * (s_0446^1 * s_0899^1 - s_0400^1 * s_0894^1 / Keq_r_0506) / ((1 + s_0446 / kms_s_0446r_0506) * (1 + s_0899 / kms_s_0899r_0506) + (1 + s_0400 / kmp_s_0400r_0506) * (1 + s_0894 / kmp_s_0894r_0506) - 1) / intracellular
- function_129(Keq_r_0509, Vmax_r_0509, intracellular, kmp_s_0899r_0509, kmp_s_1091r_0509, kmp_s_1434_br_0509, kms_s_0185r_0509, kms_s_0430r_0509, kms_s_0763_br_0509, kms_s_1096r_0509, s_0185, s_0430, s_0763_b, s_0899, s_1091, s_1096, s_1434_b) = Vmax_r_0509 * (1 / kms_s_0185r_0509)^1 * (1 / kms_s_0430r_0509)^1 * (1 / kms_s_0763_br_0509)^1 * (1 / kms_s_1096r_0509)^1 * (s_0185^1 * s_0430^1 * s_0763_b^1 * s_1096^1 - s_0899^1 * s_1091^1 * s_1434_b^1 / Keq_r_0509) / ((1 + s_0185 / kms_s_0185r_0509) * (1 + s_0430 / kms_s_0430r_0509) * (1 + s_0763_b / kms_s_0763_br_0509) * (1 + s_1096 / kms_s_1096r_0509) + (1 + s_0899 / kmp_s_0899r_0509) * (1 + s_1091 / kmp_s_1091r_0509) * (1 + s_1434_b / kmp_s_1434_br_0509) - 1) / intracellular
- function_130(Keq_r_0510, Vmax_r_0510, intracellular, kmp_s_0899r_0510, kmp_s_1082r_0510, kms_s_0185r_0510, kms_s_0763_br_0510, kms_s_0907r_0510, kms_s_1087r_0510, s_0185, s_0763_b, s_0899, s_0907, s_1082, s_1087) = Vmax_r_0510 * (1 / kms_s_0185r_0510)^1 * (1 / kms_s_0763_br_0510)^1 * (1 / kms_s_0907r_0510)^1 * (1 / kms_s_1087r_0510)^1 * (s_0185^1 * s_0763_b^1 * s_0907^1 * s_1087^1 - s_0899^2 * s_1082^1 / Keq_r_0510) / ((1 + s_0185 / kms_s_0185r_0510) * (1 + s_0763_b / kms_s_0763_br_0510) * (1 + s_0907 / kms_s_0907r_0510) * (1 + s_1087 / kms_s_1087r_0510) + (1 + s_0899 / kmp_s_0899r_0510) * (1 + s_1082 / kmp_s_1082r_0510) - 1) / intracellular
- function_131(Keq_r_0512, Vmax_r_0512, intracellular, kmp_s_0905r_0512, kmp_s_1082r_0512, kmp_s_1207r_0512, kms_s_0763_br_0512, kms_s_0894r_0512, kms_s_1087r_0512, s_0763_b, s_0894, s_0905, s_1082, s_1087, s_1207) = Vmax_r_0512 * (1 / kms_s_0763_br_0512)^1 * (1 / kms_s_0894r_0512)^1 * (1 / kms_s_1087r_0512)^1 * (s_0763_b^1 * s_0894^1 * s_1087^1 - s_0905^1 * s_1082^1 * s_1207^1 / Keq_r_0512) / ((1 + s_0763_b / kms_s_0763_br_0512) * (1 + s_0894 / kms_s_0894r_0512) * (1 + s_1087 / kms_s_1087r_0512) + (1 + s_0905 / kmp_s_0905r_0512) * (1 + s_1082 / kmp_s_1082r_0512) * (1 + s_1207 / kmp_s_1207r_0512) - 1) / intracellular
- function_132(Keq_r_0514, Vmax_r_0514, intracellular, kmp_s_0333r_0514, kmp_s_0605r_0514, kmp_s_0899r_0514, kms_s_0331r_0514, kms_s_0907r_0514, kms_s_1434_br_0514, s_0331, s_0333, s_0605, s_0899, s_0907, s_1434_b) = Vmax_r_0514 * (1 / kms_s_0331r_0514)^1 * (1 / kms_s_0907r_0514)^1 * (1 / kms_s_1434_br_0514)^1 * (s_0331^1 * s_0907^1 * s_1434_b^1 - s_0333^1 * s_0605^1 * s_0899^1 / Keq_r_0514) / ((1 + s_0331 / kms_s_0331r_0514) * (1 + s_0907 / kms_s_0907r_0514) * (1 + s_1434_b / kms_s_1434_br_0514) + (1 + s_0333 / kmp_s_0333r_0514) * (1 + s_0605 / kmp_s_0605r_0514) * (1 + s_0899 / kmp_s_0899r_0514) - 1) / intracellular
- function_133(Keq_r_0515, Vmax_r_0515, intracellular, kmp_s_0400r_0515, kmp_s_0763_br_0515, kmp_s_0907r_0515, kmp_s_1207r_0515, kms_s_0430r_0515, kms_s_0446r_0515, kms_s_0899r_0515, s_0400, s_0430, s_0446, s_0763_b, s_0899, s_0907, s_1207) = Vmax_r_0515 * (1 / kms_s_0430r_0515)^1 * (1 / kms_s_0446r_0515)^1 * (1 / kms_s_0899r_0515)^1 * (s_0430^1 * s_0446^1 * s_0899^1 - s_0400^1 * s_0763_b^1 * s_0907^1 * s_1207^1 / Keq_r_0515) / ((1 + s_0430 / kms_s_0430r_0515) * (1 + s_0446 / kms_s_0446r_0515) * (1 + s_0899 / kms_s_0899r_0515) + (1 + s_0400 / kmp_s_0400r_0515) * (1 + s_0763_b / kmp_s_0763_br_0515) * (1 + s_0907 / kmp_s_0907r_0515) * (1 + s_1207 / kmp_s_1207r_0515) - 1) / intracellular
- function_135(Keq_r_0526, Vmax_r_0526, intracellular, kmp_s_0734r_0526, kmp_s_0763_br_0526, kmp_s_1096r_0526, kms_s_0732r_0526, kms_s_1091r_0526, s_0732, s_0734, s_0763_b, s_1091, s_1096) = Vmax_r_0526 * (1 / kms_s_0732r_0526)^1 * (1 / kms_s_1091r_0526)^1 * (s_0732^1 * s_1091^1 - s_0734^1 * s_0763_b^1 * s_1096^1 / Keq_r_0526) / ((1 + s_0732 / kms_s_0732r_0526) * (1 + s_1091 / kms_s_1091r_0526) + (1 + s_0734 / kmp_s_0734r_0526) * (1 + s_0763_b / kmp_s_0763_br_0526) * (1 + s_1096 / kmp_s_1096r_0526) - 1) / intracellular
- function_136(Keq_r_0528, Vmax_r_0528, intracellular, kmp_s_0732r_0528, kmp_s_1207r_0528, kms_s_1315r_0528, kms_s_1434_br_0528, s_0732, s_1207, s_1315, s_1434_b) = Vmax_r_0528 * (1 / kms_s_1315r_0528)^1 * (1 / kms_s_1434_br_0528)^1 * (s_1315^1 * s_1434_b^1 - s_0732^1 * s_1207^1 / Keq_r_0528) / ((1 + s_1315 / kms_s_1315r_0528) * (1 + s_1434_b / kms_s_1434_br_0528) + (1 + s_0732 / kmp_s_0732r_0528) * (1 + s_1207 / kmp_s_1207r_0528) - 1) / intracellular
- function_137(Keq_r_0529, Vmax_r_0529, intracellular, kmp_s_0659r_0529, kmp_s_0735r_0529, kms_s_0657r_0529, kms_s_1315r_0529, s_0657, s_0659, s_0735, s_1315) = Vmax_r_0529 * (1 / kms_s_0657r_0529)^1 * (1 / kms_s_1315r_0529)^1 * (s_0657^1 * s_1315^1 - s_0659^1 * s_0735^1 / Keq_r_0529) / ((1 + s_0657 / kms_s_0657r_0529) * (1 + s_1315 / kms_s_1315r_0529) + (1 + s_0659 / kmp_s_0659r_0529) * (1 + s_0735 / kmp_s_0735r_0529) - 1) / intracellular
- function_138(Keq_r_0530, Vmax_r_0530, intracellular, kmp_s_1082r_0530, kmp_s_1315r_0530, kms_s_0735r_0530, kms_s_0763_br_0530, kms_s_1087r_0530, s_0735, s_0763_b, s_1082, s_1087, s_1315) = Vmax_r_0530 * (1 / kms_s_0735r_0530)^1 * (1 / kms_s_0763_br_0530)^1 * (1 / kms_s_1087r_0530)^1 * (s_0735^1 * s_0763_b^1 * s_1087^1 - s_1082^1 * s_1315^1 / Keq_r_0530) / ((1 + s_0735 / kms_s_0735r_0530) * (1 + s_0763_b / kms_s_0763_br_0530) * (1 + s_1087 / kms_s_1087r_0530) + (1 + s_1082 / kmp_s_1082r_0530) * (1 + s_1315 / kmp_s_1315r_0530) - 1) / intracellular
- function_139(Keq_r_0534, Vmax_r_0534, intracellular, kmp_s_0083r_0534, kmp_s_0514r_0534, kmp_s_0763_br_0534, kms_s_0386r_0534, kms_s_1315r_0534, s_0083, s_0386, s_0514, s_0763_b, s_1315) = Vmax_r_0534 * (1 / kms_s_0386r_0534)^1 * (1 / kms_s_1315r_0534)^1 * (s_0386^1 * s_1315^1 - s_0083^1 * s_0514^1 * s_0763_b^2 / Keq_r_0534) / ((1 + s_0386 / kms_s_0386r_0534) * (1 + s_1315 / kms_s_1315r_0534) + (1 + s_0083 / kmp_s_0083r_0534) * (1 + s_0514 / kmp_s_0514r_0534) * (1 + s_0763_b / kmp_s_0763_br_0534) - 1) / intracellular
- function_140(Keq_r_0538, Vmax_r_0538, intracellular, kmp_s_0307r_0538, kmp_s_0430r_0538, kmp_s_0470r_0538, kmp_s_1087r_0538, kms_s_0309r_0538, kms_s_0740r_0538, kms_s_1082r_0538, s_0307, s_0309, s_0430, s_0470, s_0740, s_1082, s_1087) = Vmax_r_0538 * (1 / kms_s_0309r_0538)^1 * (1 / kms_s_0740r_0538)^1 * (1 / kms_s_1082r_0538)^1 * (s_0309^1 * s_0740^1 * s_1082^1 - s_0307^1 * s_0430^1 * s_0470^1 * s_1087^1 / Keq_r_0538) / ((1 + s_0309 / kms_s_0309r_0538) * (1 + s_0740 / kms_s_0740r_0538) * (1 + s_1082 / kms_s_1082r_0538) + (1 + s_0307 / kmp_s_0307r_0538) * (1 + s_0430 / kmp_s_0430r_0538) * (1 + s_0470 / kmp_s_0470r_0538) * (1 + s_1087 / kmp_s_1087r_0538) - 1) / intracellular
- function_141(Keq_r_0539, Vmax_r_0539, intracellular, kmp_s_0309r_0539, kmp_s_0943r_0539, kms_s_0307r_0539, kms_s_0740r_0539, kms_s_1434_br_0539, s_0307, s_0309, s_0740, s_0943, s_1434_b) = Vmax_r_0539 * (1 / kms_s_0307r_0539)^1 * (1 / kms_s_0740r_0539)^1 * (1 / kms_s_1434_br_0539)^1 * (s_0307^1 * s_0740^1 * s_1434_b^1 - s_0309^1 * s_0943^1 / Keq_r_0539) / ((1 + s_0307 / kms_s_0307r_0539) * (1 + s_0740 / kms_s_0740r_0539) * (1 + s_1434_b / kms_s_1434_br_0539) + (1 + s_0309 / kmp_s_0309r_0539) * (1 + s_0943 / kmp_s_0943r_0539) - 1) / intracellular
- function_142(Keq_r_0547, Vmax_r_0547, intracellular, kmp_s_0438r_0547, kmp_s_0763_br_0547, kmp_s_1411r_0547, kms_s_1415r_0547, kms_s_1434_br_0547, s_0438, s_0763_b, s_1411, s_1415, s_1434_b) = Vmax_r_0547 * (1 / kms_s_1415r_0547)^1 * (1 / kms_s_1434_br_0547)^1 * (s_1415^1 * s_1434_b^1 - s_0438^1 * s_0763_b^1 * s_1411^1 / Keq_r_0547) / ((1 + s_1415 / kms_s_1415r_0547) * (1 + s_1434_b / kms_s_1434_br_0547) + (1 + s_0438 / kmp_s_0438r_0547) * (1 + s_0763_b / kmp_s_0763_br_0547) * (1 + s_1411 / kmp_s_1411r_0547) - 1) / intracellular
- function_143(Keq_r_0551, Vmax_r_0551, intracellular, kmp_s_0434r_0551, kmp_s_0605r_0551, kmp_s_0752r_0551, kmp_s_0763_br_0551, kmp_s_0899r_0551, kms_s_0306r_0551, kms_s_0446r_0551, kms_s_0907r_0551, kms_s_1434_br_0551, s_0306, s_0434, s_0446, s_0605, s_0752, s_0763_b, s_0899, s_0907, s_1434_b) = Vmax_r_0551 * (1 / kms_s_0306r_0551)^1 * (1 / kms_s_0446r_0551)^1 * (1 / kms_s_0907r_0551)^1 * (1 / kms_s_1434_br_0551)^1 * (s_0306^1 * s_0446^1 * s_0907^1 * s_1434_b^1 - s_0434^1 * s_0605^1 * s_0752^1 * s_0763_b^2 * s_0899^1 / Keq_r_0551) / ((1 + s_0306 / kms_s_0306r_0551) * (1 + s_0446 / kms_s_0446r_0551) * (1 + s_0907 / kms_s_0907r_0551) * (1 + s_1434_b / kms_s_1434_br_0551) + (1 + s_0434 / kmp_s_0434r_0551) * (1 + s_0605 / kmp_s_0605r_0551) * (1 + s_0752 / kmp_s_0752r_0551) * (1 + s_0763_b / kmp_s_0763_br_0551) * (1 + s_0899 / kmp_s_0899r_0551) - 1) / intracellular
- function_144(Keq_r_0562, Vmax_r_0562, intracellular, kmp_s_0145r_0562, kmp_s_0605r_0562, kmp_s_0689r_0562, kmp_s_0763_br_0562, kms_s_0755r_0562, kms_s_1434_br_0562, s_0145, s_0605, s_0689, s_0755, s_0763_b, s_1434_b) = Vmax_r_0562 * (1 / kms_s_0755r_0562)^1 * (1 / kms_s_1434_br_0562)^3 * (s_0755^1 * s_1434_b^3 - s_0145^1 * s_0605^1 * s_0689^1 * s_0763_b^2 / Keq_r_0562) / ((1 + s_0755 / kms_s_0755r_0562) * (1 + s_1434_b / kms_s_1434_br_0562) + (1 + s_0145 / kmp_s_0145r_0562) * (1 + s_0605 / kmp_s_0605r_0562) * (1 + s_0689 / kmp_s_0689r_0562) * (1 + s_0763_b / kmp_s_0763_br_0562) - 1) / intracellular
- function_145(Keq_r_0567, Vmax_r_0567, intracellular, kmp_s_0400r_0567, kmp_s_0706r_0567, kms_s_0446r_0567, kms_s_0752r_0567, s_0400, s_0446, s_0706, s_0752) = Vmax_r_0567 * (1 / kms_s_0446r_0567)^1 * (1 / kms_s_0752r_0567)^1 * (s_0446^1 * s_0752^1 - s_0400^1 * s_0706^1 / Keq_r_0567) / ((1 + s_0446 / kms_s_0446r_0567) * (1 + s_0752 / kms_s_0752r_0567) + (1 + s_0400 / kmp_s_0400r_0567) * (1 + s_0706 / kmp_s_0706r_0567) - 1) / intracellular
- function_146(Keq_r_0568, Vmax_r_0568, intracellular, kmp_s_0562r_0568, kmp_s_0706r_0568, kms_s_0566r_0568, kms_s_0752r_0568, s_0562, s_0566, s_0706, s_0752) = Vmax_r_0568 * (1 / kms_s_0566r_0568)^1 * (1 / kms_s_0752r_0568)^1 * (s_0566^1 * s_0752^1 - s_0562^1 * s_0706^1 / Keq_r_0568) / ((1 + s_0566 / kms_s_0566r_0568) * (1 + s_0752 / kms_s_0752r_0568) + (1 + s_0562 / kmp_s_0562r_0568) * (1 + s_0706 / kmp_s_0706r_0568) - 1) / intracellular
- function_147(Keq_r_0573, Vmax_r_0573, intracellular, kmp_s_0400r_0573, kmp_s_0410r_0573, kmp_s_0763_br_0573, kms_s_0446r_0573, kms_s_0545r_0573, s_0400, s_0410, s_0446, s_0545, s_0763_b) = Vmax_r_0573 * (1 / kms_s_0446r_0573)^1 * (1 / kms_s_0545r_0573)^1 * (s_0446^1 * s_0545^1 - s_0400^1 * s_0410^1 * s_0763_b^1 / Keq_r_0573) / ((1 + s_0446 / kms_s_0446r_0573) * (1 + s_0545 / kms_s_0545r_0573) + (1 + s_0400 / kmp_s_0400r_0573) * (1 + s_0410 / kmp_s_0410r_0573) * (1 + s_0763_b / kmp_s_0763_br_0573) - 1) / intracellular
- function_148(Keq_r_0575, Vmax_r_0575, intracellular, kmp_s_0763_br_0575, kmp_s_0911r_0575, kmp_s_1087r_0575, kms_s_0915r_0575, kms_s_1082r_0575, kms_s_1434_br_0575, s_0763_b, s_0911, s_0915, s_1082, s_1087, s_1434_b) = Vmax_r_0575 * (1 / kms_s_0915r_0575)^1 * (1 / kms_s_1082r_0575)^2 * (1 / kms_s_1434_br_0575)^1 * (s_0915^1 * s_1082^2 * s_1434_b^1 - s_0763_b^3 * s_0911^1 * s_1087^2 / Keq_r_0575) / ((1 + s_0915 / kms_s_0915r_0575) * (1 + s_1082 / kms_s_1082r_0575) * (1 + s_1434_b / kms_s_1434_br_0575) + (1 + s_0763_b / kmp_s_0763_br_0575) * (1 + s_0911 / kmp_s_0911r_0575) * (1 + s_1087 / kmp_s_1087r_0575) - 1) / intracellular
- function_149(Keq_r_0576, Vmax_r_0576, intracellular, kmp_s_0915r_0576, kmp_s_1207r_0576, kms_s_0916r_0576, kms_s_1434_br_0576, s_0915, s_0916, s_1207, s_1434_b) = Vmax_r_0576 * (1 / kms_s_0916r_0576)^1 * (1 / kms_s_1434_br_0576)^1 * (s_0916^1 * s_1434_b^1 - s_0915^1 * s_1207^1 / Keq_r_0576) / ((1 + s_0916 / kms_s_0916r_0576) * (1 + s_1434_b / kms_s_1434_br_0576) + (1 + s_0915 / kmp_s_0915r_0576) * (1 + s_1207 / kmp_s_1207r_0576) - 1) / intracellular
- function_150(Keq_r_0577, Vmax_r_0577, intracellular, kmp_s_0185r_0577, kmp_s_0916r_0577, kms_s_0212r_0577, kms_s_0899r_0577, s_0185, s_0212, s_0899, s_0916) = Vmax_r_0577 * (1 / kms_s_0212r_0577)^1 * (1 / kms_s_0899r_0577)^1 * (s_0212^1 * s_0899^1 - s_0185^1 * s_0916^1 / Keq_r_0577) / ((1 + s_0212 / kms_s_0212r_0577) * (1 + s_0899 / kms_s_0899r_0577) + (1 + s_0185 / kmp_s_0185r_0577) * (1 + s_0916 / kmp_s_0916r_0577) - 1) / intracellular
- function_151(Keq_r_0581, Vmax_r_0581, intracellular, kmp_s_0800r_0581, kms_s_0468r_0581, kms_s_1434_br_0581, s_0468, s_0800, s_1434_b) = Vmax_r_0581 * (1 / kms_s_0468r_0581)^1 * (1 / kms_s_1434_br_0581)^1 * (s_0468^1 * s_1434_b^1 - s_0800^1 / Keq_r_0581) / ((1 + s_0468 / kms_s_0468r_0581) * (1 + s_1434_b / kms_s_1434_br_0581) + 1 + s_0800 / kmp_s_0800r_0581 - 1) / intracellular
- function_152(Keq_r_0582, Vmax_r_0582, intracellular, kmp_s_0514r_0582, kmp_s_0763_br_0582, kmp_s_0798r_0582, kms_s_0185r_0582, kms_s_0380r_0582, kms_s_1434_br_0582, s_0185, s_0380, s_0514, s_0763_b, s_0798, s_1434_b) = Vmax_r_0582 * (1 / kms_s_0185r_0582)^1 * (1 / kms_s_0380r_0582)^1 * (1 / kms_s_1434_br_0582)^1 * (s_0185^1 * s_0380^1 * s_1434_b^1 - s_0514^1 * s_0763_b^1 * s_0798^1 / Keq_r_0582) / ((1 + s_0185 / kms_s_0185r_0582) * (1 + s_0380 / kms_s_0380r_0582) * (1 + s_1434_b / kms_s_1434_br_0582) + (1 + s_0514 / kmp_s_0514r_0582) * (1 + s_0763_b / kmp_s_0763_br_0582) * (1 + s_0798 / kmp_s_0798r_0582) - 1) / intracellular
- function_153(Keq_r_0585, Vmax_r_0585, intracellular, kmp_s_0180r_0585, kmp_s_0763_br_0585, kmp_s_1087r_0585, kms_s_0800r_0585, kms_s_1082r_0585, s_0180, s_0763_b, s_0800, s_1082, s_1087) = Vmax_r_0585 * (1 / kms_s_0800r_0585)^1 * (1 / kms_s_1082r_0585)^1 * (s_0800^1 * s_1082^1 - s_0180^1 * s_0763_b^1 * s_1087^1 / Keq_r_0585) / ((1 + s_0800 / kms_s_0800r_0585) * (1 + s_1082 / kms_s_1082r_0585) + (1 + s_0180 / kmp_s_0180r_0585) * (1 + s_0763_b / kmp_s_0763_br_0585) * (1 + s_1087 / kmp_s_1087r_0585) - 1) / intracellular
- function_154(Keq_r_0586, Vmax_r_0586, intracellular, kmp_s_0919r_0586, kmp_s_1082r_0586, kms_s_0763_br_0586, kms_s_0886r_0586, kms_s_1087r_0586, s_0763_b, s_0886, s_0919, s_1082, s_1087) = Vmax_r_0586 * (1 / kms_s_0763_br_0586)^1 * (1 / kms_s_0886r_0586)^1 * (1 / kms_s_1087r_0586)^1 * (s_0763_b^1 * s_0886^1 * s_1087^1 - s_0919^1 * s_1082^1 / Keq_r_0586) / ((1 + s_0763_b / kms_s_0763_br_0586) * (1 + s_0886 / kms_s_0886r_0586) * (1 + s_1087 / kms_s_1087r_0586) + (1 + s_0919 / kmp_s_0919r_0586) * (1 + s_1082 / kmp_s_1082r_0586) - 1) / intracellular
- function_155(Keq_r_0588, Vmax_r_0588, intracellular, kmp_s_0400r_0588, kmp_s_0763_br_0588, kmp_s_1122r_0588, kms_s_0446r_0588, kms_s_0919r_0588, s_0400, s_0446, s_0763_b, s_0919, s_1122) = Vmax_r_0588 * (1 / kms_s_0446r_0588)^1 * (1 / kms_s_0919r_0588)^1 * (s_0446^1 * s_0919^1 - s_0400^1 * s_0763_b^1 * s_1122^1 / Keq_r_0588) / ((1 + s_0446 / kms_s_0446r_0588) * (1 + s_0919 / kms_s_0919r_0588) + (1 + s_0400 / kmp_s_0400r_0588) * (1 + s_0763_b / kmp_s_0763_br_0588) * (1 + s_1122 / kmp_s_1122r_0588) - 1) / intracellular
- function_156(Keq_r_0589, Vmax_r_0589, intracellular, kmp_s_0514r_0589, kmp_s_1117r_0589, kms_s_0380r_0589, kms_s_0919r_0589, s_0380, s_0514, s_0919, s_1117) = Vmax_r_0589 * (1 / kms_s_0380r_0589)^1 * (1 / kms_s_0919r_0589)^1 * (s_0380^1 * s_0919^1 - s_0514^1 * s_1117^1 / Keq_r_0589) / ((1 + s_0380 / kms_s_0380r_0589) * (1 + s_0919 / kms_s_0919r_0589) + (1 + s_0514 / kmp_s_0514r_0589) * (1 + s_1117 / kmp_s_1117r_0589) - 1) / intracellular
- function_157(Keq_r_0598, Vmax_r_0598, intracellular, kmp_s_0031r_0598, kmp_s_0514r_0598, kmp_s_1091r_0598, kms_s_0225r_0598, kms_s_0763_br_0598, kms_s_1096r_0598, s_0031, s_0225, s_0514, s_0763_b, s_1091, s_1096) = Vmax_r_0598 * (1 / kms_s_0225r_0598)^1 * (1 / kms_s_0763_br_0598)^2 * (1 / kms_s_1096r_0598)^2 * (s_0225^1 * s_0763_b^2 * s_1096^2 - s_0031^1 * s_0514^1 * s_1091^2 / Keq_r_0598) / ((1 + s_0225 / kms_s_0225r_0598) * (1 + s_0763_b / kms_s_0763_br_0598) * (1 + s_1096 / kms_s_1096r_0598) + (1 + s_0031 / kmp_s_0031r_0598) * (1 + s_0514 / kmp_s_0514r_0598) * (1 + s_1091 / kmp_s_1091r_0598) - 1) / intracellular
- function_158(Keq_r_0599, Vmax_r_0599, intracellular, kmp_s_0225r_0599, kmp_s_0514r_0599, kmp_s_0763_br_0599, kms_s_0374r_0599, kms_s_0380r_0599, kms_s_1434_br_0599, s_0225, s_0374, s_0380, s_0514, s_0763_b, s_1434_b) = Vmax_r_0599 * (1 / kms_s_0374r_0599)^1 * (1 / kms_s_0380r_0599)^1 * (1 / kms_s_1434_br_0599)^1 * (s_0374^1 * s_0380^1 * s_1434_b^1 - s_0225^1 * s_0514^1 * s_0763_b^1 / Keq_r_0599) / ((1 + s_0374 / kms_s_0374r_0599) * (1 + s_0380 / kms_s_0380r_0599) * (1 + s_1434_b / kms_s_1434_br_0599) + (1 + s_0225 / kmp_s_0225r_0599) * (1 + s_0514 / kmp_s_0514r_0599) * (1 + s_0763_b / kmp_s_0763_br_0599) - 1) / intracellular
- function_159(Keq_r_0604, Vmax_r_0604, intracellular, kmp_s_0317r_0604, kmp_s_0532r_0604, kmp_s_0763_br_0604, kmp_s_0899r_0604, kms_s_0315r_0604, kms_s_0907r_0604, s_0315, s_0317, s_0532, s_0763_b, s_0899, s_0907) = Vmax_r_0604 * (1 / kms_s_0315r_0604)^1 * (1 / kms_s_0907r_0604)^1 * (s_0315^1 * s_0907^1 - s_0317^1 * s_0532^1 * s_0763_b^1 * s_0899^1 / Keq_r_0604) / ((1 + s_0315 / kms_s_0315r_0604) * (1 + s_0907 / kms_s_0907r_0604) + (1 + s_0317 / kmp_s_0317r_0604) * (1 + s_0532 / kmp_s_0532r_0604) * (1 + s_0763_b / kmp_s_0763_br_0604) * (1 + s_0899 / kmp_s_0899r_0604) - 1) / intracellular
- function_160(Keq_r_0605, Vmax_r_0605, intracellular, kmp_s_0212r_0605, kmp_s_1434_br_0605, kms_s_0532r_0605, s_0212, s_0532, s_1434_b) = Vmax_r_0605 * (1 / kms_s_0532r_0605)^1 * (s_0532^1 - s_0212^1 * s_1434_b^1 / Keq_r_0605) / (1 + s_0532 / kms_s_0532r_0605 + (1 + s_0212 / kmp_s_0212r_0605) * (1 + s_1434_b / kmp_s_1434_br_0605) - 1) / intracellular
- function_161(Keq_r_0606, Vmax_r_0606, intracellular, kmp_s_0816r_0606, kmp_s_1434_br_0606, kms_s_0325r_0606, s_0325, s_0816, s_1434_b) = Vmax_r_0606 * (1 / kms_s_0325r_0606)^1 * (s_0325^1 - s_0816^1 * s_1434_b^1 / Keq_r_0606) / (1 + s_0325 / kms_s_0325r_0606 + (1 + s_0816 / kmp_s_0816r_0606) * (1 + s_1434_b / kmp_s_1434_br_0606) - 1) / intracellular
- function_162(Keq_r_0607, Vmax_r_0607, intracellular, kmp_s_0306r_0607, kmp_s_0763_br_0607, kmp_s_1087r_0607, kms_s_0816r_0607, kms_s_1082r_0607, kms_s_1434_br_0607, s_0306, s_0763_b, s_0816, s_1082, s_1087, s_1434_b) = Vmax_r_0607 * (1 / kms_s_0816r_0607)^1 * (1 / kms_s_1082r_0607)^1 * (1 / kms_s_1434_br_0607)^1 * (s_0816^1 * s_1082^1 * s_1434_b^1 - s_0306^1 * s_0763_b^1 * s_1087^1 / Keq_r_0607) / ((1 + s_0816 / kms_s_0816r_0607) * (1 + s_1082 / kms_s_1082r_0607) * (1 + s_1434_b / kms_s_1434_br_0607) + (1 + s_0306 / kmp_s_0306r_0607) * (1 + s_0763_b / kmp_s_0763_br_0607) * (1 + s_1087 / kmp_s_1087r_0607) - 1) / intracellular
- function_163(Keq_r_0608, Vmax_r_0608, intracellular, kmp_s_0088r_0608, kmp_s_0470r_0608, kmp_s_1434_br_0608, kms_s_0078r_0608, kms_s_0763_br_0608, s_0078, s_0088, s_0470, s_0763_b, s_1434_b) = Vmax_r_0608 * (1 / kms_s_0078r_0608)^1 * (1 / kms_s_0763_br_0608)^1 * (s_0078^1 * s_0763_b^1 - s_0088^1 * s_0470^1 * s_1434_b^1 / Keq_r_0608) / ((1 + s_0078 / kms_s_0078r_0608) * (1 + s_0763_b / kms_s_0763_br_0608) + (1 + s_0088 / kmp_s_0088r_0608) * (1 + s_0470 / kmp_s_0470r_0608) * (1 + s_1434_b / kmp_s_1434_br_0608) - 1) / intracellular
- function_164(Keq_r_0610, Vmax_r_0610, intracellular, kmp_s_0763_br_0610, kmp_s_1207r_0610, kms_s_0605r_0610, kms_s_1434_br_0610, s_0605, s_0763_b, s_1207, s_1434_b) = Vmax_r_0610 * (1 / kms_s_0605r_0610)^1 * (1 / kms_s_1434_br_0610)^1 * (s_0605^1 * s_1434_b^1 - s_0763_b^1 * s_1207^2 / Keq_r_0610) / ((1 + s_0605 / kms_s_0605r_0610) * (1 + s_1434_b / kms_s_1434_br_0610) + (1 + s_0763_b / kmp_s_0763_br_0610) * (1 + s_1207 / kmp_s_1207r_0610) - 1) / intracellular
- function_165(Keq_r_0618, Vmax_r_0618, intracellular, kmp_s_0824r_0618, kms_s_0128r_0618, kms_s_1013r_0618, s_0128, s_0824, s_1013) = Vmax_r_0618 * (1 / kms_s_0128r_0618)^1 * (1 / kms_s_1013r_0618)^1 * (s_0128^1 * s_1013^1 - s_0824^1 / Keq_r_0618) / ((1 + s_0128 / kms_s_0128r_0618) * (1 + s_1013 / kms_s_1013r_0618) + 1 + s_0824 / kmp_s_0824r_0618 - 1) / intracellular
- function_166(Keq_r_0621, Vmax_r_0621, intracellular, kmp_s_0828r_0621, kms_s_0128r_0621, kms_s_1060r_0621, s_0128, s_0828, s_1060) = Vmax_r_0621 * (1 / kms_s_0128r_0621)^1 * (1 / kms_s_1060r_0621)^1 * (s_0128^1 * s_1060^1 - s_0828^1 / Keq_r_0621) / ((1 + s_0128 / kms_s_0128r_0621) * (1 + s_1060 / kms_s_1060r_0621) + 1 + s_0828 / kmp_s_0828r_0621 - 1) / intracellular
- function_167(Keq_r_0630, Vmax_r_0630, intracellular, kmp_s_0185r_0630, kmp_s_0470r_0630, kmp_s_1096r_0630, kms_s_0847r_0630, kms_s_1091r_0630, s_0185, s_0470, s_0847, s_1091, s_1096) = Vmax_r_0630 * (1 / kms_s_0847r_0630)^1 * (1 / kms_s_1091r_0630)^1 * (s_0847^1 * s_1091^1 - s_0185^1 * s_0470^1 * s_1096^1 / Keq_r_0630) / ((1 + s_0847 / kms_s_0847r_0630) * (1 + s_1091 / kms_s_1091r_0630) + (1 + s_0185 / kmp_s_0185r_0630) * (1 + s_0470 / kmp_s_0470r_0630) * (1 + s_1096 / kmp_s_1096r_0630) - 1) / intracellular
- function_168(Keq_r_0633, Vmax_r_0633, intracellular, kmp_s_0749r_0633, kmp_s_1338r_0633, kms_s_0847r_0633, s_0749, s_0847, s_1338) = Vmax_r_0633 * (1 / kms_s_0847r_0633)^1 * (s_0847^1 - s_0749^1 * s_1338^1 / Keq_r_0633) / (1 + s_0847 / kms_s_0847r_0633 + (1 + s_0749 / kmp_s_0749r_0633) * (1 + s_1338 / kmp_s_1338r_0633) - 1) / intracellular
- function_169(Keq_r_0634, Vmax_r_0634, intracellular, kmp_s_0185r_0634, kmp_s_0920r_0634, kms_s_0058r_0634, kms_s_0899r_0634, s_0058, s_0185, s_0899, s_0920) = Vmax_r_0634 * (1 / kms_s_0058r_0634)^1 * (1 / kms_s_0899r_0634)^1 * (s_0058^1 * s_0899^1 - s_0185^1 * s_0920^1 / Keq_r_0634) / ((1 + s_0058 / kms_s_0058r_0634) * (1 + s_0899 / kms_s_0899r_0634) + (1 + s_0185 / kmp_s_0185r_0634) * (1 + s_0920 / kmp_s_0920r_0634) - 1) / intracellular
- function_170(Keq_r_0638, Vmax_r_0638, intracellular, kmp_s_1257r_0638, kms_s_0850r_0638, s_0850, s_1257) = Vmax_r_0638 * (1 / kms_s_0850r_0638)^1 * (s_0850^1 - s_1257^1 / Keq_r_0638) / (1 + s_0850 / kms_s_0850r_0638 + 1 + s_1257 / kmp_s_1257r_0638 - 1) / intracellular
- function_171(Keq_r_0640, Vmax_r_0640, intracellular, kmp_s_0007r_0640, kmp_s_1091r_0640, kms_s_0042r_0640, kms_s_0763_br_0640, kms_s_1096r_0640, s_0007, s_0042, s_0763_b, s_1091, s_1096) = Vmax_r_0640 * (1 / kms_s_0042r_0640)^1 * (1 / kms_s_0763_br_0640)^1 * (1 / kms_s_1096r_0640)^1 * (s_0042^1 * s_0763_b^1 * s_1096^1 - s_0007^1 * s_1091^1 / Keq_r_0640) / ((1 + s_0042 / kms_s_0042r_0640) * (1 + s_0763_b / kms_s_0763_br_0640) * (1 + s_1096 / kms_s_1096r_0640) + (1 + s_0007 / kmp_s_0007r_0640) * (1 + s_1091 / kmp_s_1091r_0640) - 1) / intracellular
- function_172(Keq_r_0647, Vmax_r_0647, intracellular, kmp_s_0185r_0647, kmp_s_0863r_0647, kms_s_0899r_0647, kms_s_1277r_0647, s_0185, s_0863, s_0899, s_1277) = Vmax_r_0647 * (1 / kms_s_0899r_0647)^1 * (1 / kms_s_1277r_0647)^1 * (s_0899^1 * s_1277^1 - s_0185^1 * s_0863^1 / Keq_r_0647) / ((1 + s_0899 / kms_s_0899r_0647) * (1 + s_1277 / kms_s_1277r_0647) + (1 + s_0185 / kmp_s_0185r_0647) * (1 + s_0863 / kmp_s_0863r_0647) - 1) / intracellular
- function_173(Keq_r_0650, Vmax_r_0650, intracellular, kmp_s_0434r_0650, kmp_s_0605r_0650, kmp_s_0867r_0650, kmp_s_1082r_0650, kms_s_0446r_0650, kms_s_0763_br_0650, kms_s_0861r_0650, kms_s_1087r_0650, s_0434, s_0446, s_0605, s_0763_b, s_0861, s_0867, s_1082, s_1087) = Vmax_r_0650 * (1 / kms_s_0446r_0650)^1 * (1 / kms_s_0763_br_0650)^1 * (1 / kms_s_0861r_0650)^1 * (1 / kms_s_1087r_0650)^1 * (s_0446^1 * s_0763_b^1 * s_0861^1 * s_1087^1 - s_0434^1 * s_0605^1 * s_0867^1 * s_1082^1 / Keq_r_0650) / ((1 + s_0446 / kms_s_0446r_0650) * (1 + s_0763_b / kms_s_0763_br_0650) * (1 + s_0861 / kms_s_0861r_0650) * (1 + s_1087 / kms_s_1087r_0650) + (1 + s_0434 / kmp_s_0434r_0650) * (1 + s_0605 / kmp_s_0605r_0650) * (1 + s_0867 / kmp_s_0867r_0650) * (1 + s_1082 / kmp_s_1082r_0650) - 1) / intracellular
- function_174(Keq_r_0657, Vmax_r_0657, intracellular, kmp_s_0120r_0657, kmp_s_0763_br_0657, kmp_s_1434_br_0657, kms_s_0905r_0657, s_0120, s_0763_b, s_0905, s_1434_b) = Vmax_r_0657 * (1 / kms_s_0905r_0657)^1 * (s_0905^1 - s_0120^1 * s_0763_b^1 * s_1434_b^1 / Keq_r_0657) / (1 + s_0905 / kms_s_0905r_0657 + (1 + s_0120 / kmp_s_0120r_0657) * (1 + s_0763_b / kmp_s_0763_br_0657) * (1 + s_1434_b / kmp_s_1434_br_0657) - 1) / intracellular
- function_175(Keq_r_0660, Vmax_r_0660, intracellular, kmp_s_0118r_0660, kmp_s_0763_br_0660, kmp_s_1096r_0660, kms_s_1091r_0660, kms_s_1379r_0660, s_0118, s_0763_b, s_1091, s_1096, s_1379) = Vmax_r_0660 * (1 / kms_s_1091r_0660)^1 * (1 / kms_s_1379r_0660)^1 * (s_1091^1 * s_1379^1 - s_0118^1 * s_0763_b^2 * s_1096^1 / Keq_r_0660) / ((1 + s_1091 / kms_s_1091r_0660) * (1 + s_1379 / kms_s_1379r_0660) + (1 + s_0118 / kmp_s_0118r_0660) * (1 + s_0763_b / kmp_s_0763_br_0660) * (1 + s_1096 / kmp_s_1096r_0660) - 1) / intracellular
- function_176(Keq_r_0661, Vmax_r_0661, intracellular, kmp_s_1082r_0661, kmp_s_1379r_0661, kms_s_0118r_0661, kms_s_0763_br_0661, kms_s_1087r_0661, s_0118, s_0763_b, s_1082, s_1087, s_1379) = Vmax_r_0661 * (1 / kms_s_0118r_0661)^1 * (1 / kms_s_0763_br_0661)^2 * (1 / kms_s_1087r_0661)^1 * (s_0118^1 * s_0763_b^2 * s_1087^1 - s_1082^1 * s_1379^1 / Keq_r_0661) / ((1 + s_0118 / kms_s_0118r_0661) * (1 + s_0763_b / kms_s_0763_br_0661) * (1 + s_1087 / kms_s_1087r_0661) + (1 + s_1082 / kmp_s_1082r_0661) * (1 + s_1379 / kmp_s_1379r_0661) - 1) / intracellular

This is Stanford2013 - Kinetic model of yeast metabolic network (regulation) (BioModels BIOMD0000000497).

Organism: Saccharomyces cerevisiae
Publication: PMID 24324546
Annotated as: GO:0008152, GO:1901576

Stanford2013 - Kinetic model of yeast metabolic network (standard)
Large-scale model construction based on a logical layering of data such as reaction fluxes, metabolite concentrations, and kinetic constants. This model is built with regulatory information.
This model is described in the article:
Systematic construction of kinetic models from genome-scale metabolic networks.
Stanford NJ, Lubitz T, Smallbone K, Klipp E, Mendes P, Liebermeister W.
PLoS ONE 2013; 8(11): e79195
Abstract:
The quantitative effects of environmental and genetic perturbations on metabolism can be studied in silico using kinetic models. We present a strategy for large-scale model construction based on a logical layering of data such as reaction fluxes, metabolite concentrations, and kinetic constants. The resulting models contain realistic standard rate laws and plausible parameters, adhere to the laws of thermodynamics, and reproduce a predefined steady state. These features have not been simultaneously achieved by previous workflows. We demonstrate the advantages and limitations of the workflow by translating the yeast consensus metabolic network into a kinetic model. Despite crudely selected data, the model shows realistic control behaviour, a stable dynamic, and realistic response to perturbations in extracellular glucose concentrations. The paper concludes by outlining how new data can continuously be fed into the workflow and how iterative model building can assist in directing experiments. (part 12 of 14)